EC 2.7.1.166: 3-deoxy-D-manno-octulosonic acid kinase (BRENDA)
Reaction: alpha-Kdo-(2->6)-lipid IVA + ATP = 4-O-phospho-alpha-Kdo-(2->6)-lipid IVA + ADP
Class: Transferases > Transferring phosphorus-containing groups > Phosphotransferases with an alcohol group as acceptor
Synonyms: 3-deoxy-D-manno-octulosonic acid kinase, KdkA, Kdo kinase, Kdo kinase A
MetaCyc pathways: Kdo transfer to lipid IVA (Haemophilus); Kdo transfer to lipid IVA (Vibrio cholerae serogroup O1 El Tor); Kdo8N transfer to lipid IVA

Protein in Haemophilus influenzae: studied in [White 1997]; kdkA (O86224) [White 1999, Brabetz 2000]; kdkA (Q4QNS8) (gene kdkA) [Garmendia 2014]
Reaction and mechanism in Haemophilus influenzae: 3-deoxy-alpha-D-manno-oct-2-ulopyranosyl-(2->6)-2-deoxy-2-[[(3R)-3-hydroxytetradecanoyl]amino]-3-O-[(3R)-3-hydroxytetradecanoyl]-4-O-phosphono-beta-D-glucopyranosyl-(1->6)-2-deoxy-3-O-[(3R)-3-hydroxytetradecanoyl]-2-[[(3R)-3-hydroxytetradecanoyl]amino]-1-O-phosphono-alpha-D-glucopyranose + ATP = 3-deoxy-4-O-phosphono-alpha-D-manno-oct-2-ulopyranosyl-(2->6)-2-deoxy-2-[[(3R)-3-hydroxytetradecanoyl]amino]-3-O-[(3R)-3-hydroxytetradecanoyl]-4-O-phosphono-beta-D-glucopyranosyl-(1->6)-2-deoxy-3-O-[(3R)-3-hydroxytetradecanoyl]-2-[[(3R)-3-hydroxytetradecanoyl]amino]-1-O-phosphono-alpha-D-glucopyranose + ADP ((KDO)-lipid IV(A) = 3-deoxy-alpha-D-manno-oct-2-ulopyranosyl-(2->6)-2-deoxy-2-[[(3R)-3-hydroxypentadecanoyl]amino]-3-O-[(3R)-3-hydroxytetradecanoyl]-4-O-phosphono-beta-D-glucopyranosyl-(1->6)-2-deoxy-3-O-[(3R)-3-hydroxytetradecanoyl]-2-[[(3R)-3-hydroxytetradecanoyl]amino]-1-O-phosphono-alpha-D-glucopyranose. (4-O-phospho-KDO)-lipid IV(A) = 3-deoxy-4-O-phosphono-alpha-D-manno-oct-2-ulopyranosyl-(2->6)-2-deoxy-2-[[(3R)-3-hydroxypentadecanoyl]amino]-3-O-[(3R)-3-hydroxytetradecanoyl]-4-O-phosphono-beta-D-glucopyranosyl-(1->6)-2-deoxy-3-O-[(3R)-3-hydroxytetradecanoyl]-2-[[(3R)-3-hydroxytetradecanoyl]amino]-1-O-phosphono-alpha-D-glucopyranose) [Brabetz 2000]
Natural substrates and products in Haemophilus influenzae: 3-deoxy-alpha-D-manno-oct-2-ulopyranosyl-(2->6)-2-deoxy-2-[[(3R)-3-hydroxypentadecanoyl]amino]-3-O-[(3R)-3-hydroxytetradecanoyl]-4-O-phosphono-beta-D-glucopyranosyl-(1->6)-2-deoxy-3-O-[(3R)-3-hydroxytetradecanoyl]-2-[[(3R)-3-hydroxytetradecanoyl]amino]-1-O-phosphono-alpha-D-glucopyranose + ATP -> 3-deoxy-4-O-phosphono-alpha-D-manno-oct-2-ulopyranosyl-(2->6)-2-deoxy-2-[[(3R)-3-hydroxypentadecanoyl]amino]-3-O-[(3R)-3-hydroxytetradecanoyl]-4-O-phosphono-beta-D-glucopyranosyl-(1->6)-2-deoxy-3-O-[(3R)-3-hydroxytetradecanoyl]-2-[[(3R)-3-hydroxytetradecanoyl]amino]-1-O-phosphono-alpha-D-glucopyranose + ADP ((KDO)-lipid IV(A) = 3-deoxy-alpha-D-manno-oct-2-ulopyranosyl-(2->6)-2-deoxy-2-[[(3R)-3-hydroxypentadecanoyl]amino]-3-O-[(3R)-3-hydroxytetradecanoyl]-4-O-phosphono-beta-D-glucopyranosyl-(1->6)-2-deoxy-3-O-[(3R)-3-hydroxytetradecanoyl]-2-[[(3R)-3-hydroxytetradecanoyl]amino]-1-O-phosphono-alpha-D-glucopyranose. (4-O-phospho-KDO)-lipid IV(A) = 3-deoxy-4-O-phosphono-alpha-D-manno-oct-2-ulopyranosyl-(2->6)-2-deoxy-2-[[(3R)-3-hydroxypentadecanoyl]amino]-3-O-[(3R)-3-hydroxytetradecanoyl]-4-O-phosphono-beta-D-glucopyranosyl-(1->6)-2-deoxy-3-O-[(3R)-3-hydroxytetradecanoyl]-2-[[(3R)-3-hydroxytetradecanoyl]amino]-1-O-phosphono-alpha-D-glucopyranose) [White 1997]; 3-deoxy-alpha-D-manno-oct-2-ulopyranosyl-(2->6)-2-deoxy-2-[[(3R)-3-hydroxypentadecanoyl]amino]-3-O-[(3R)-3-hydroxytetradecanoyl]-4-O-phosphono-beta-D-glucopyranosyl-(1->6)-2-deoxy-3-O-[(3R)-3-hydroxytetradecanoyl]-2-[[(3R)-3-hydroxytetradecanoyl]amino]-1-O-phosphono-alpha-D-glucopyranose + ATP -> 3-deoxy-4-O-phosphono-alpha-D-manno-oct-2-ulopyranosyl-(2->6)-2-deoxy-2-[[(3R)-3-hydroxypentadecanoyl]amino]-3-O-[(3R)-3-hydroxytetradecanoyl]-4-O-phosphono-beta-D-glucopyranosyl-(1->6)-2-deoxy-3-O-[(3R)-3-hydroxytetradecanoyl]-2-[[(3R)-3-hydroxytetradecanoyl]amino]-1-O-phosphono-alpha-D-glucopyranose + ADP (the lipopolysaccharide of Haemophilus influenzae contains a single 3-deoxy-D-manno-octulosonic acid residue derivatized with either a phosphate or an ethanolamine pyrophosphate moiety at the 4-OH position. (KDO)-lipid IV(A) = 3-deoxy-alpha-D-manno-oct-2-ulopyranosyl-(2->6)-2-deoxy-2-[[(3R)-3-hydroxypentadecanoyl]amino]-3-O-[(3R)-3-hydroxytetradecanoyl]-4-O-phosphono-beta-D-glucopyranosyl-(1->6)-2-deoxy-3-O-[(3R)-3-hydroxytetradecanoyl]-2-[[(3R)-3-hydroxytetradecanoyl]amino]-1-O-phosphono-alpha-D-glucopyranose. (4-O-phospho-KDO)-lipid IV(A) = 3-deoxy-4-O-phosphono-alpha-D-manno-oct-2-ulopyranosyl-(2->6)-2-deoxy-2-[[(3R)-3-hydroxypentadecanoyl]amino]-3-O-[(3R)-3-hydroxytetradecanoyl]-4-O-phosphono-beta-D-glucopyranosyl-(1->6)-2-deoxy-3-O-[(3R)-3-hydroxytetradecanoyl]-2-[[(3R)-3-hydroxytetradecanoyl]amino]-1-O-phosphono-alpha-D-glucopyranose) [White 1999]
Substrates and products in Haemophilus influenzae: 3-deoxy-alpha-D-manno-oct-2-ulopyranosyl-(2->6)-2-deoxy-2-[[(3R)-3-hydroxypentadecanoyl]amino]-3-O-[(3R)-3-hydroxytetradecanoyl]-4-O-phosphono-beta-D-glucopyranosyl-(1->6)-2-deoxy-3-O-[(3R)-3-hydroxytetradecanoyl]-2-[[(3R)-3-hydroxytetradecanoyl]amino]-1-O-phosphono-alpha-D-glucopyranose + ATP -> 3-deoxy-4-O-phosphono-alpha-D-manno-oct-2-ulopyranosyl-(2->6)-2-deoxy-2-[[(3R)-3-hydroxypentadecanoyl]amino]-3-O-[(3R)-3-hydroxytetradecanoyl]-4-O-phosphono-beta-D-glucopyranosyl-(1->6)-2-deoxy-3-O-[(3R)-3-hydroxytetradecanoyl]-2-[[(3R)-3-hydroxytetradecanoyl]amino]-1-O-phosphono-alpha-D-glucopyranose + ADP (phosphorylation at the 4-OH position of KDO. (KDO)-lipid IV(A) = 3-deoxy-alpha-D-manno-oct-2-ulopyranosyl-(2->6)-2-deoxy-2-[[(3R)-3-hydroxypentadecanoyl]amino]-3-O-[(3R)-3-hydroxytetradecanoyl]-4-O-phosphono-beta-D-glucopyranosyl-(1->6)-2-deoxy-3-O-[(3R)-3-hydroxytetradecanoyl]-2-[[(3R)-3-hydroxytetradecanoyl]amino]-1-O-phosphono-alpha-D-glucopyranose. (4-O-phospho-KDO)-lipid IV(A) = 3-deoxy-4-O-phosphono-alpha-D-manno-oct-2-ulopyranosyl-(2->6)-2-deoxy-2-[[(3R)-3-hydroxypentadecanoyl]amino]-3-O-[(3R)-3-hydroxytetradecanoyl]-4-O-phosphono-beta-D-glucopyranosyl-(1->6)-2-deoxy-3-O-[(3R)-3-hydroxytetradecanoyl]-2-[[(3R)-3-hydroxytetradecanoyl]amino]-1-O-phosphono-alpha-D-glucopyranose) [White 1997]; 3-deoxy-alpha-D-manno-oct-2-ulopyranosyl-(2->6)-2-deoxy-2-[[(3R)-3-hydroxypentadecanoyl]amino]-3-O-[(3R)-3-hydroxytetradecanoyl]-4-O-phosphono-beta-D-glucopyranosyl-(1->6)-2-deoxy-3-O-[(3R)-3-hydroxytetradecanoyl]-2-[[(3R)-3-hydroxytetradecanoyl]amino]-1-O-phosphono-alpha-D-glucopyranose + CTP -> 3-deoxy-4-O-phosphono-alpha-D-manno-oct-2-ulopyranosyl-(2->6)-2-deoxy-2-[[(3R)-3-hydroxypentadecanoyl]amino]-3-O-[(3R)-3-hydroxytetradecanoyl]-4-O-phosphono-beta-D-glucopyranosyl-(1->6)-2-deoxy-3-O-[(3R)-3-hydroxytetradecanoyl]-2-[[(3R)-3-hydroxytetradecanoyl]amino]-1-O-phosphono-alpha-D-glucopyranose + CDP (phosphorylation at the 4-OH position of KDO. 7.6% of the activity with ATP. (KDO)-lipid IV(A) = 3-deoxy-alpha-D-manno-oct-2-ulopyranosyl-(2->6)-2-deoxy-2-[[(3R)-3-hydroxypentadecanoyl]amino]-3-O-[(3R)-3-hydroxytetradecanoyl]-4-O-phosphono-beta-D-glucopyranosyl-(1->6)-2-deoxy-3-O-[(3R)-3-hydroxytetradecanoyl]-2-[[(3R)-3-hydroxytetradecanoyl]amino]-1-O-phosphono-alpha-D-glucopyranose. (4-O-phospho-KDO)-lipid IV(A) = 3-deoxy-4-O-phosphono-alpha-D-manno-oct-2-ulopyranosyl-(2->6)-2-deoxy-2-[[(3R)-3-hydroxypentadecanoyl]amino]-3-O-[(3R)-3-hydroxytetradecanoyl]-4-O-phosphono-beta-D-glucopyranosyl-(1->6)-2-deoxy-3-O-[(3R)-3-hydroxytetradecanoyl]-2-[[(3R)-3-hydroxytetradecanoyl]amino]-1-O-phosphono-alpha-D-glucopyranose) [White 1997]
Substrates and products in Haemophilus influenzae: 3-deoxy-alpha-D-manno-oct-2-ulopyranosyl-(2->6)-2-deoxy-2-[[(3R)-3-hydroxypentadecanoyl]amino]-3-O-[(3R)-3-hydroxytetradecanoyl]-4-O-phosphono-beta-D-glucopyranosyl-(1->6)-2-deoxy-3-O-[(3R)-3-hydroxytetradecanoyl]-2-[[(3R)-3-hydroxytetradecanoyl]amino]-1-O-phosphono-alpha-D-glucopyranose + GTP -> 3-deoxy-4-O-phosphono-alpha-D-manno-oct-2-ulopyranosyl-(2->6)-2-deoxy-2-[[(3R)-3-hydroxypentadecanoyl]amino]-3-O-[(3R)-3-hydroxytetradecanoyl]-4-O-phosphono-beta-D-glucopyranosyl-(1->6)-2-deoxy-3-O-[(3R)-3-hydroxytetradecanoyl]-2-[[(3R)-3-hydroxytetradecanoyl]amino]-1-O-phosphono-alpha-D-glucopyranose + GDP (phosphorylation at the 4-OH position of KDO. 39.3% of the activity with ATP. (KDO)-lipid IV(A) = 3-deoxy-alpha-D-manno-oct-2-ulopyranosyl-(2->6)-2-deoxy-2-[[(3R)-3-hydroxypentadecanoyl]amino]-3-O-[(3R)-3-hydroxytetradecanoyl]-4-O-phosphono-beta-D-glucopyranosyl-(1->6)-2-deoxy-3-O-[(3R)-3-hydroxytetradecanoyl]-2-[[(3R)-3-hydroxytetradecanoyl]amino]-1-O-phosphono-alpha-D-glucopyranose. (4-O-phospho-KDO)-lipid IV(A) = 3-deoxy-4-O-phosphono-alpha-D-manno-oct-2-ulopyranosyl-(2->6)-2-deoxy-2-[[(3R)-3-hydroxypentadecanoyl]amino]-3-O-[(3R)-3-hydroxytetradecanoyl]-4-O-phosphono-beta-D-glucopyranosyl-(1->6)-2-deoxy-3-O-[(3R)-3-hydroxytetradecanoyl]-2-[[(3R)-3-hydroxytetradecanoyl]amino]-1-O-phosphono-alpha-D-glucopyranose) [White 1997]; 3-deoxy-alpha-D-manno-oct-2-ulopyranosyl-(2->6)-2-deoxy-2-[[(3R)-3-hydroxypentadecanoyl]amino]-3-O-[(3R)-3-hydroxytetradecanoyl]-4-O-phosphono-beta-D-glucopyranosyl-(1->6)-2-deoxy-3-O-[(3R)-3-hydroxytetradecanoyl]-2-[[(3R)-3-hydroxytetradecanoyl]amino]-1-O-phosphono-alpha-D-glucopyranose + UTP -> 3-deoxy-4-O-phosphono-alpha-D-manno-oct-2-ulopyranosyl-(2->6)-2-deoxy-2-[[(3R)-3-hydroxypentadecanoyl]amino]-3-O-[(3R)-3-hydroxytetradecanoyl]-4-O-phosphono-beta-D-glucopyranosyl-(1->6)-2-deoxy-3-O-[(3R)-3-hydroxytetradecanoyl]-2-[[(3R)-3-hydroxytetradecanoyl]amino]-1-O-phosphono-alpha-D-glucopyranose + UDP (phosphorylation at the 4-OH position of KDO. 10.5% of the activity with ATP. (KDO)-lipid IV(A) = 3-deoxy-alpha-D-manno-oct-2-ulopyranosyl-(2->6)-2-deoxy-2-[[(3R)-3-hydroxypentadecanoyl]amino]-3-O-[(3R)-3-hydroxytetradecanoyl]-4-O-phosphono-beta-D-glucopyranosyl-(1->6)-2-deoxy-3-O-[(3R)-3-hydroxytetradecanoyl]-2-[[(3R)-3-hydroxytetradecanoyl]amino]-1-O-phosphono-alpha-D-glucopyranose. (4-O-phospho-KDO)-lipid IV(A) = 3-deoxy-4-O-phosphono-alpha-D-manno-oct-2-ulopyranosyl-(2->6)-2-deoxy-2-[[(3R)-3-hydroxypentadecanoyl]amino]-3-O-[(3R)-3-hydroxytetradecanoyl]-4-O-phosphono-beta-D-glucopyranosyl-(1->6)-2-deoxy-3-O-[(3R)-3-hydroxytetradecanoyl]-2-[[(3R)-3-hydroxytetradecanoyl]amino]-1-O-phosphono-alpha-D-glucopyranose) [White 1997]
Substrates and products in Haemophilus influenzae: 3-deoxy-alpha-D-manno-oct-2-ulopyranosyl-(2->6)-2-deoxy-2-[[(3R)-3-hydroxypentadecanoyl]amino]-3-O-[(3R)-3-hydroxytetradecanoyl]-4-O-phosphono-beta-D-glucopyranosyl-(1->6)-2-deoxy-3-O-[(3R)-3-hydroxytetradecanoyl]-2-[[(3R)-3-hydroxytetradecanoyl]amino]-1-O-phosphono-alpha-D-glucopyranose + ATP -> 3-deoxy-4-O-phosphono-alpha-D-manno-oct-2-ulopyranosyl-(2->6)-2-deoxy-2-[[(3R)-3-hydroxypentadecanoyl]amino]-3-O-[(3R)-3-hydroxytetradecanoyl]-4-O-phosphono-beta-D-glucopyranosyl-(1->6)-2-deoxy-3-O-[(3R)-3-hydroxytetradecanoyl]-2-[[(3R)-3-hydroxytetradecanoyl]amino]-1-O-phosphono-alpha-D-glucopyranose + ADP (incorporation of 32P from [gamma-32P]ATP into the lipid product. (KDO)-lipid IV(A) = 3-deoxy-alpha-D-manno-oct-2-ulopyranosyl-(2->6)-2-deoxy-2-[[(3R)-3-hydroxypentadecanoyl]amino]-3-O-[(3R)-3-hydroxytetradecanoyl]-4-O-phosphono-beta-D-glucopyranosyl-(1->6)-2-deoxy-3-O-[(3R)-3-hydroxytetradecanoyl]-2-[[(3R)-3-hydroxytetradecanoyl]amino]-1-O-phosphono-alpha-D-glucopyranose. (4-O-phospho-KDO)-lipid IV(A) = 3-deoxy-4-O-phosphono-alpha-D-manno-oct-2-ulopyranosyl-(2->6)-2-deoxy-2-[[(3R)-3-hydroxypentadecanoyl]amino]-3-O-[(3R)-3-hydroxytetradecanoyl]-4-O-phosphono-beta-D-glucopyranosyl-(1->6)-2-deoxy-3-O-[(3R)-3-hydroxytetradecanoyl]-2-[[(3R)-3-hydroxytetradecanoyl]amino]-1-O-phosphono-alpha-D-glucopyranose) [White 1999]; 3-deoxy-alpha-D-manno-oct-2-ulopyranosyl-(2->6)-2-deoxy-2-[[(3R)-3-hydroxypentadecanoyl]amino]-3-O-[(3R)-3-hydroxytetradecanoyl]-4-O-phosphono-beta-D-glucopyranosyl-(1->6)-2-deoxy-3-O-[(3R)-3-hydroxytetradecanoyl]-2-[[(3R)-3-hydroxytetradecanoyl]amino]-1-O-phosphono-alpha-D-glucopyranose + GTP -> 3-deoxy-4-O-phosphono-alpha-D-manno-oct-2-ulopyranosyl-(2->6)-2-deoxy-2-[[(3R)-3-hydroxypentadecanoyl]amino]-3-O-[(3R)-3-hydroxytetradecanoyl]-4-O-phosphono-beta-D-glucopyranosyl-(1->6)-2-deoxy-3-O-[(3R)-3-hydroxytetradecanoyl]-2-[[(3R)-3-hydroxytetradecanoyl]amino]-1-O-phosphono-alpha-D-glucopyranose + GDP (activity with GTP is about 10% of the activity with ATP. (KDO)-lipid IV(A) = 3-deoxy-alpha-D-manno-oct-2-ulopyranosyl-(2->6)-2-deoxy-2-[[(3R)-3-hydroxypentadecanoyl]amino]-3-O-[(3R)-3-hydroxytetradecanoyl]-4-O-phosphono-beta-D-glucopyranosyl-(1->6)-2-deoxy-3-O-[(3R)-3-hydroxytetradecanoyl]-2-[[(3R)-3-hydroxytetradecanoyl]amino]-1-O-phosphono-alpha-D-glucopyranose. (4-O-phospho-KDO)-lipid IV(A) = 3-deoxy-4-O-phosphono-alpha-D-manno-oct-2-ulopyranosyl-(2->6)-2-deoxy-2-[[(3R)-3-hydroxypentadecanoyl]amino]-3-O-[(3R)-3-hydroxytetradecanoyl]-4-O-phosphono-beta-D-glucopyranosyl-(1->6)-2-deoxy-3-O-[(3R)-3-hydroxytetradecanoyl]-2-[[(3R)-3-hydroxytetradecanoyl]amino]-1-O-phosphono-alpha-D-glucopyranose) [White 1999]
Substrates and products in Haemophilus influenzae: activity with ADP or UTP is less than 5% of the activity with ATP. No activity with AMP or CTP. No activity with lipid IV(A) or (KDO)-lipid IV(A) [White 1999]; 3-deoxy-alpha-D-manno-oct-2-ulopyranosyl-(2->6)-2-deoxy-2-[[(3R)-3-hydroxypentadecanoyl]amino]-3-O-[(3R)-3-hydroxytetradecanoyl]-4-O-phosphono-beta-D-glucopyranosyl-(1->6)-2-deoxy-3-O-[(3R)-3-hydroxytetradecanoyl]-2-[[(3R)-3-hydroxytetradecanoyl]amino]-1-O-phosphono-alpha-D-glucopyranose + ATP -> 3-deoxy-4-O-phosphono-alpha-D-manno-oct-2-ulopyranosyl-(2->6)-2-deoxy-2-[[(3R)-3-hydroxypentadecanoyl]amino]-3-O-[(3R)-3-hydroxytetradecanoyl]-4-O-phosphono-beta-D-glucopyranosyl-(1->6)-2-deoxy-3-O-[(3R)-3-hydroxytetradecanoyl]-2-[[(3R)-3-hydroxytetradecanoyl]amino]-1-O-phosphono-alpha-D-glucopyranose + ADP (both Escherichia coli strains which express waaA and kdkA from Haemophilus influenzae synthesize an lipopolysaccharide containing a single Kdo residue that is exclusively phosphorylated at position 4. (KDO)-lipid IV(A) = 3-deoxy-alpha-D-manno-oct-2-ulopyranosyl-(2->6)-2-deoxy-2-[[(3R)-3-hydroxypentadecanoyl]amino]-3-O-[(3R)-3-hydroxytetradecanoyl]-4-O-phosphono-beta-D-glucopyranosyl-(1->6)-2-deoxy-3-O-[(3R)-3-hydroxytetradecanoyl]-2-[[(3R)-3-hydroxytetradecanoyl]amino]-1-O-phosphono-alpha-D-glucopyranose. (4-O-phospho-KDO)-lipid IV(A) = 3-deoxy-4-O-phosphono-alpha-D-manno-oct-2-ulopyranosyl-(2->6)-2-deoxy-2-[[(3R)-3-hydroxypentadecanoyl]amino]-3-O-[(3R)-3-hydroxytetradecanoyl]-4-O-phosphono-beta-D-glucopyranosyl-(1->6)-2-deoxy-3-O-[(3R)-3-hydroxytetradecanoyl]-2-[[(3R)-3-hydroxytetradecanoyl]amino]-1-O-phosphono-alpha-D-glucopyranose) [Brabetz 2000]
Metals and ions in Haemophilus influenzae: Mg2+ (absolute requirement) [White 1999]
KM in Haemophilus influenzae: 0.0116 mM for 3-deoxy-alpha-D-manno-oct-2-ulopyranosyl-(2->6)-2-deoxy-2-[[(3R)-3-hydroxypentadecanoyl]amino]-3-O-[(3R)-3-hydroxytetradecanoyl]-4-O-phosphono-beta-D-glucopyranosyl-(1->6)-2-deoxy-3-O-[(3R)-3-hydroxytetradecanoyl]-2-[[(3R)-3-hydroxytetradecanoyl]amino]-1-O-phosphono-alpha-D-glucopyranose (pH 7.5, 30°C, (KDO)-lipid IV(A) = 3-deoxy-alpha-D-manno-oct-2-ulopyranosyl-(2->6)-2-deoxy-2-[[(3R)-3-hydroxypentadecanoyl]amino]-3-O-[(3R)-3-hydroxytetradecanoyl]-4-O-phosphono-beta-D-glucopyranosyl-(1->6)-2-deoxy-3-O-[(3R)-3-hydroxytetradecanoyl]-2-[[(3R)-3-hydroxytetradecanoyl]amino]-1-O-phosphono-alpha-D-glucopyranose) [White 1999]
Function in Haemophilus influenzae: evolution (adaptive strategies adopted by the organism during persistent infection: genome sequencing of three isolates from patients with chronic obstructive lung disease reveals sequential acquisition of single-nucleotide variants in the AMP permease sapC, the heme acquisition systems hgpB, hgpC, hup and hxuC, the 3-deoxy-D-manno-octulosonic acid kinase kdkA, the long-chain fatty acid transporter ompP1, and the phosphoribosylamine glycine ligase purD) [Garmendia 2014]; malfunction (adaptive strategies adopted by the organism during persistent infection: genome sequencing of three isolates from patients with chronic obstructive lung disease reveals sequential acquisition of single-nucleotide variants in the AMP permease sapC, the heme acquisition systems hgpB, hgpC, hup and hxuC, the 3-deoxy-D-manno-octulosonic acid kinase kdkA, the long-chain fatty acid transporter ompP1, and the phosphoribosylamine glycine ligase purD) [Garmendia 2014]
Localisation in Haemophilus influenzae: membrane [White 1997]
pH optimum in Haemophilus influenzae: 7.5 (Hepes buffer) [White 1999]; 6.5 (assay at) [Garmendia 2014]
Temperature optimum in Haemophilus influenzae: 30 °C (assay at) [White 1997, White 1999]; 37 °C (assay at) [Garmendia 2014]
Cloning in Haemophilus influenzae: expression in Escherichia coli behind a T7 promoter, overproduction [White 1999]; both Escherichia coli strains which express waaA and kdkA from Haemophilus influenzae synthesize an lipopolysaccharide containing a single Kdo residue that is exclusively phosphorylated at position 4 [Brabetz 2000]; gene kdkA, genotyping of clinical isolates [Garmendia 2014]
Names used in Haemophilus influenzae: Kdo kinase [White 1997, Garmendia 2014]; Kdo kinase A [White 1999]; 3-deoxy-D-manno-octulosonic acid kinase [Garmendia 2014]; KdkA [Garmendia 2014]

Protein in Pasteurella multocida: studied in [Harper 2007]; kdkA (D9MNH9) [Harper 2010]
Natural substrates and products in Pasteurella multocida: 3-deoxy-alpha-D-manno-oct-2-ulopyranosyl-(2->6)-2-deoxy-2-[[(3R)-3-hydroxypentadecanoyl]amino]-3-O-[(3R)-3-hydroxytetradecanoyl]-4-O-phosphono-beta-D-glucopyranosyl-(1->6)-2-deoxy-3-O-[(3R)-3-hydroxytetradecanoyl]-2-[[(3R)-3-hydroxytetradecanoyl]amino]-1-O-phosphono-alpha-D-glucopyranose + ATP -> 3-deoxy-4-O-phosphono-alpha-D-manno-oct-2-ulopyranosyl-(2->6)-2-deoxy-2-[[(3R)-3-hydroxypentadecanoyl]amino]-3-O-[(3R)-3-hydroxytetradecanoyl]-4-O-phosphono-beta-D-glucopyranosyl-(1->6)-2-deoxy-3-O-[(3R)-3-hydroxytetradecanoyl]-2-[[(3R)-3-hydroxytetradecanoyl]amino]-1-O-phosphono-alpha-D-glucopyranose + ADP (Pasteurella multocida contains two simultaneously expressed inner core structures: most glycoforms contain a single phosphorylated 3-deoxy-D-manno-octulosonic acid molecule that is frequently substituted with a phosphoethanolamine residue attached to the phosphate group (glycoform A), the alternative inner core lipopolysaccharide structure contains two unphosphorylated KDO residues (glycoform B). (KDO)-lipid IV(A) = 3-deoxy-alpha-D-manno-oct-2-ulopyranosyl-(2->6)-2-deoxy-2-[[(3R)-3-hydroxypentadecanoyl]amino]-3-O-[(3R)-3-hydroxytetradecanoyl]-4-O-phosphono-beta-D-glucopyranosyl-(1->6)-2-deoxy-3-O-[(3R)-3-hydroxytetradecanoyl]-2-[[(3R)-3-hydroxytetradecanoyl]amino]-1-O-phosphono-alpha-D-glucopyranose. (4-O-phospho-KDO)-lipid IV(A) = 3-deoxy-4-O-phosphono-alpha-D-manno-oct-2-ulopyranosyl-(2->6)-2-deoxy-2-[[(3R)-3-hydroxypentadecanoyl]amino]-3-O-[(3R)-3-hydroxytetradecanoyl]-4-O-phosphono-beta-D-glucopyranosyl-(1->6)-2-deoxy-3-O-[(3R)-3-hydroxytetradecanoyl]-2-[[(3R)-3-hydroxytetradecanoyl]amino]-1-O-phosphono-alpha-D-glucopyranose) [Harper 2007]
Substrates and products in Pasteurella multocida: 3-deoxy-alpha-D-manno-oct-2-ulopyranosyl-(2->6)-2-deoxy-2-[[(3R)-3-hydroxypentadecanoyl]amino]-3-O-[(3R)-3-hydroxytetradecanoyl]-4-O-phosphono-beta-D-glucopyranosyl-(1->6)-2-deoxy-3-O-[(3R)-3-hydroxytetradecanoyl]-2-[[(3R)-3-hydroxytetradecanoyl]amino]-1-O-phosphono-alpha-D-glucopyranose + ATP -> 3-deoxy-4-O-phosphono-alpha-D-manno-oct-2-ulopyranosyl-(2->6)-2-deoxy-2-[[(3R)-3-hydroxypentadecanoyl]amino]-3-O-[(3R)-3-hydroxytetradecanoyl]-4-O-phosphono-beta-D-glucopyranosyl-(1->6)-2-deoxy-3-O-[(3R)-3-hydroxytetradecanoyl]-2-[[(3R)-3-hydroxytetradecanoyl]amino]-1-O-phosphono-alpha-D-glucopyranose + ADP ((KDO)-lipid IV(A) = 3-deoxy-alpha-D-manno-oct-2-ulopyranosyl-(2->6)-2-deoxy-2-[[(3R)-3-hydroxypentadecanoyl]amino]-3-O-[(3R)-3-hydroxytetradecanoyl]-4-O-phosphono-beta-D-glucopyranosyl-(1->6)-2-deoxy-3-O-[(3R)-3-hydroxytetradecanoyl]-2-[[(3R)-3-hydroxytetradecanoyl]amino]-1-O-phosphono-alpha-D-glucopyranose. (4-O-phospho-KDO)-lipid IV(A) = 3-deoxy-4-O-phosphono-alpha-D-manno-oct-2-ulopyranosyl-(2->6)-2-deoxy-2-[[(3R)-3-hydroxypentadecanoyl]amino]-3-O-[(3R)-3-hydroxytetradecanoyl]-4-O-phosphono-beta-D-glucopyranosyl-(1->6)-2-deoxy-3-O-[(3R)-3-hydroxytetradecanoyl]-2-[[(3R)-3-hydroxytetradecanoyl]amino]-1-O-phosphono-alpha-D-glucopyranose) [Harper 2007]
Function in Pasteurella multocida: malfunction (Kdo kinase mutant produces only glycoform B (containing two unphosphorylated Kdo residues) and not glycoform A (containing a single phosphorylated 3-deoxy-D-manno-octulosonic acid molecule that is frequently substituted with a phosphoethanolamine residue attached to the phosphate group)) [Harper 2007]
Variants in Pasteurella multocida: A112V (spontaneous KdkA mutant strain isolated from birds inoculated with high doses of a heptosyltransferase hptA mutant. The birds developed fowl cholera and the Pasteurella multocida isolates recovered from diseased birds no longer express truncated lipopolysaccharide. Mutation results in low level of enzymic acitivity) [Harper 2010]; D193N (spontaneous KdkA mutant strain isolated from birds inoculated with high doses of a heptosyltransferase hptA mutant. The birds developed fowl cholera and the Pasteurella multocida isolates recovered from diseased birds no longer express truncated lipopolysaccharide. Mutation leads to complete loss of enzymic acitivity) [Harper 2010]; H168Y (spontaneous KdkA mutant strain isolated from birds inoculated with high doses of a heptosyltransferase hptA mutant. The birds developed fowl cholera and the Pasteurella multocida isolates recovered from diseased birds no longer express truncated lipopolysaccharide. Residue is critical for Kdo kinase function and therefore glycoform A lipopolysaccharide assembly) [Harper 2010]; R123P (spontaneous KdkA mutant strain isolated from birds inoculated with high doses of a heptosyltransferase hptA mutant. The birds developed fowl cholera and the Pasteurella multocida isolates recovered from diseased birds no longer express truncated lipopolysaccharide. Mutation is likely to have a significant impact on the secondary structure and probably affects the hinge action of the linker region) [Harper 2010]
Names used in Pasteurella multocida: Kdo kinase [Harper 2007, Harper 2010]; KdkA [Harper 2010]

Protein in Pasteurella multocida VP161: studied in [Harper 2007]
Natural substrates and products in Pasteurella multocida VP161: 3-deoxy-alpha-D-manno-oct-2-ulopyranosyl-(2->6)-2-deoxy-2-[[(3R)-3-hydroxypentadecanoyl]amino]-3-O-[(3R)-3-hydroxytetradecanoyl]-4-O-phosphono-beta-D-glucopyranosyl-(1->6)-2-deoxy-3-O-[(3R)-3-hydroxytetradecanoyl]-2-[[(3R)-3-hydroxytetradecanoyl]amino]-1-O-phosphono-alpha-D-glucopyranose + ATP -> 3-deoxy-4-O-phosphono-alpha-D-manno-oct-2-ulopyranosyl-(2->6)-2-deoxy-2-[[(3R)-3-hydroxypentadecanoyl]amino]-3-O-[(3R)-3-hydroxytetradecanoyl]-4-O-phosphono-beta-D-glucopyranosyl-(1->6)-2-deoxy-3-O-[(3R)-3-hydroxytetradecanoyl]-2-[[(3R)-3-hydroxytetradecanoyl]amino]-1-O-phosphono-alpha-D-glucopyranose + ADP (Pasteurella multocida contains two simultaneously expressed inner core structures: most glycoforms contain a single phosphorylated 3-deoxy-D-manno-octulosonic acid molecule that is frequently substituted with a phosphoethanolamine residue attached to the phosphate group (glycoform A), the alternative inner core lipopolysaccharide structure contains two unphosphorylated KDO residues (glycoform B). (KDO)-lipid IV(A) = 3-deoxy-alpha-D-manno-oct-2-ulopyranosyl-(2->6)-2-deoxy-2-[[(3R)-3-hydroxypentadecanoyl]amino]-3-O-[(3R)-3-hydroxytetradecanoyl]-4-O-phosphono-beta-D-glucopyranosyl-(1->6)-2-deoxy-3-O-[(3R)-3-hydroxytetradecanoyl]-2-[[(3R)-3-hydroxytetradecanoyl]amino]-1-O-phosphono-alpha-D-glucopyranose. (4-O-phospho-KDO)-lipid IV(A) = 3-deoxy-4-O-phosphono-alpha-D-manno-oct-2-ulopyranosyl-(2->6)-2-deoxy-2-[[(3R)-3-hydroxypentadecanoyl]amino]-3-O-[(3R)-3-hydroxytetradecanoyl]-4-O-phosphono-beta-D-glucopyranosyl-(1->6)-2-deoxy-3-O-[(3R)-3-hydroxytetradecanoyl]-2-[[(3R)-3-hydroxytetradecanoyl]amino]-1-O-phosphono-alpha-D-glucopyranose) [Harper 2007]
Substrates and products in Pasteurella multocida VP161: 3-deoxy-alpha-D-manno-oct-2-ulopyranosyl-(2->6)-2-deoxy-2-[[(3R)-3-hydroxypentadecanoyl]amino]-3-O-[(3R)-3-hydroxytetradecanoyl]-4-O-phosphono-beta-D-glucopyranosyl-(1->6)-2-deoxy-3-O-[(3R)-3-hydroxytetradecanoyl]-2-[[(3R)-3-hydroxytetradecanoyl]amino]-1-O-phosphono-alpha-D-glucopyranose + ATP -> 3-deoxy-4-O-phosphono-alpha-D-manno-oct-2-ulopyranosyl-(2->6)-2-deoxy-2-[[(3R)-3-hydroxypentadecanoyl]amino]-3-O-[(3R)-3-hydroxytetradecanoyl]-4-O-phosphono-beta-D-glucopyranosyl-(1->6)-2-deoxy-3-O-[(3R)-3-hydroxytetradecanoyl]-2-[[(3R)-3-hydroxytetradecanoyl]amino]-1-O-phosphono-alpha-D-glucopyranose + ADP ((KDO)-lipid IV(A) = 3-deoxy-alpha-D-manno-oct-2-ulopyranosyl-(2->6)-2-deoxy-2-[[(3R)-3-hydroxypentadecanoyl]amino]-3-O-[(3R)-3-hydroxytetradecanoyl]-4-O-phosphono-beta-D-glucopyranosyl-(1->6)-2-deoxy-3-O-[(3R)-3-hydroxytetradecanoyl]-2-[[(3R)-3-hydroxytetradecanoyl]amino]-1-O-phosphono-alpha-D-glucopyranose. (4-O-phospho-KDO)-lipid IV(A) = 3-deoxy-4-O-phosphono-alpha-D-manno-oct-2-ulopyranosyl-(2->6)-2-deoxy-2-[[(3R)-3-hydroxypentadecanoyl]amino]-3-O-[(3R)-3-hydroxytetradecanoyl]-4-O-phosphono-beta-D-glucopyranosyl-(1->6)-2-deoxy-3-O-[(3R)-3-hydroxytetradecanoyl]-2-[[(3R)-3-hydroxytetradecanoyl]amino]-1-O-phosphono-alpha-D-glucopyranose) [Harper 2007]

References:
[Harper 2007] Harper, M.; Boyce, J.D.; Cox, A.D.; St. Michael, F.; Wilkie, I.W.; Blackall, P.J.; Adler, B. Pasteurella multocida expresses two lipopolysaccharide glycoforms simultaneously, but only a single form is required for virulence: identification of two acceptor-specific heptosyl I transferases (2007), Infect. Immun., 75, 3885-3893.
[White 1997] White, K.A.; Kaltashov, I.A.; Cotter, R.J.; Raetz, C.R. A mono-functional 3-deoxy-D-manno-octulosonic acid (Kdo) transferase and a Kdo kinase in extracts of Haemophilus influenzae (1997), J. Biol. Chem., 272, 16555-16563.
[White 1999] White, K.A.; Lin, S.; Cotter, R.J.; Raetz, C.R. A Haemophilus influenzae gene that encodes a membrane bound 3-deoxy-D-manno-octulosonic acid (Kdo) kinase. Possible involvement of kdo phosphorylation in bacterial virulence (1999), J. Biol. Chem., 274, 31391-31400.
[Brabetz 2000] Brabetz, W.; Müller-Loennies, S.; Brade, H. 3-Deoxy-D-manno-oct-2-ulosonic acid (Kdo) transferase (WaaA) and kdo kinase (KdkA) of Haemophilus influenzae are both required to complement a waaA knockout mutation of Escherichia coli (2000), J. Biol. Chem., 275, 34954-34962.
[Harper 2010] Harper, M.; Cox, A.D.; St Michael, F.; Ford, M.; Wilkie, I.W.; Adler, B.; Boyce, J.D. Natural selection in the chicken host identifies 3-deoxy-D-manno-octulosonic acid kinase residues essential for phosphorylation of Pasteurella multocida lipopolysaccharide (2010), Infect. Immun., 78, 3669-3677.
[Garmendia 2014] Garmendia, J.; Viadas, C.; Calatayud, L.; Mell, J.C.; Marti-Lliteras, P.; Euba, B.; Llobet, E.; Gil, C.; Bengoechea, J.A.; Redfield, R.J.; Linares, J. Characterization of nontypable Haemophilus influenzae isolates recovered from adult patients with underlying chronic lung disease reveals genotypic and phenotypic traits associated with persistent infection (2014), PLoS ONE, 9, e97020.